# FlpA regulon

Organism: Lactobacillus casei ATCC 334
Source: RegPrecise 3
Regulator type: Transcription factor
Regulation mode: activator (repressor)
Size: 4 genes in 2 operons
Method: comparative genomics reconstruction; positions are relative to the first gene's start codon

Regulated operons:
Operon copZ-dps-flpA
  Site: AACTTGACGACGATCAAGGA at -76 (score 5.4)
  copZ (LSEI_0071): Copper chaperone
  dps (LSEI_0072): Non-specific DNA-binding protein Dps / Iron-binding ferritin-like antioxidant protein / Ferroxidase (EC 1.16.3.1)
  flpA (LSEI_0073): Heavy metal resistance transcriptional regulator FlpA, Crp family
Operon cadA
  Site: AAGTTGATCACCGTCAAGGC at -68 (score 4.8)
  cadA (LSEI_0070): Lead, cadmium, zinc and mercury transporting ATPase (EC:3.6.3.-)

Biological process: Heavy metal resistance
Effector: Oxygen
Regulator family: CRP
Regulator locus tag: LSEI_0073
Regulog: FlpA - Lactobacillaceae
